Arabidopsis thaliana: enzymatic reactions outside pathways, EC 3.1 (part 2 of 2)

Source: AraCyc

Reactions (part 2 of 2):
- 3-hydroxy-isobutanoyl-CoA + H2O => 3-hydroxy-isobutanoate + H+ + coenzyme A (EC 3.1.2.4; RXN-13721)
   enzyme: 3-hydroxyisobutyryl-CoA hydrolase, encoded by AT4G13360, AT3G24360, AT2G30650, AT1G06550, AT2G30660, AT3G60510
   enzyme: 3-hydroxyisobutyryl-CoA hydrolase 1, encoded by AT5G65940; located in peroxisome; evidence: PMID 11404361. Note: The Arabidopsis CHY1 (AT5G65940) mutant can be functionally complemented by a human 3-hydroxyisobutyryl-CoA hydrolase, which indicates the CHY1 gene encodes a similar enzyme. The activity of CHY1 was confirmed by in vitro assay of a CHY1 recombinant protein, expressed and purified from E. coli. The in vitro results indicated CHY1 is specific for 3-hydroxyisobutyryl-CoA. Other CoA esters were not effectively used by the enzyme.
   enzyme: Small ribosomal subunit protein mS47, encoded by AT4G31810; located in mitochondrion; evidence: PMID 10521521, 16982622, 11743115. Note: A few Arabidopsis enoyl-CoA hydratases have been experimentally studied. However they were peroxisomal located and are involved in fatty acid beta oxidation[PMID 10521521, 16982622]. One protein, encoded by AT4G31810, was detected in mitochondria and could be a good candidate involved in branched-chain amino acid degradation[PMID 11743115].
- a myo-inositol monophosphate + H2O => myo-inositol + phosphate (EC 3.1.3.25; RXN-10949)
   enzyme: Phosphatase IMPL1, chloroplastic, encoded by AT1G31190
   enzyme: Bifunctional phosphatase IMPL2, chloroplastic, encoded by HISN7 (AT4G39120); located in chloroplast; evidence: PMID 19339506, 20023146. Note: HISN7/IMPL2 encodes a mulitfunctional enzyme that is involved in histidine biosynthesis. Its ability to dephosphorylate histidinol-phosphaste was demonstrated through functional complementation of a Streptomyces coelicolor hisN mutant [PMID 20023146]. A conserved glycine residue, Gly195, is required for this activity [PMID 20023146]. In addition, loss of this gene caused embryonic lethality in homozygous mutants that could be partially overcome through exogenous supplementation of histidine indicating that no other genes are functionally redundant with HISN7/IMPL2, at least in the developing embryo [PMID 20023146]. Recombinant HISN7/IMPL2 protein has also been shown to accept L-galactose 1-phosphate, D-myo-inositol 3-phosphate and D-myo-inositol 1-phosphate as good substrates for desphosphorylation [PMID 19339506]. However, an in vivo role for HISN7/IMPL2 in myo-inositol and ascorbate metabolism has not yet been demonstrated [PMID 20023146]. Expression studies show that this gene is expressed throughout the plant across multiple developmental stages. The lowest level of expression is reported in the pollen. A similar expression pattern has been observed for other genes in the histidine biosynthetic pathway [PMID 20023146]. In addition, like other participants in the pathway, this enzyme is localized in the chloroplast [PMID 20023146].
   enzyme: L-galactose-1-phosphate phosphatase, encoded by VTC4 (AT3G02870); evidence: PMID 15550539, 16595667, 19339506. Note: The enzyme was partially purified from Arabidopsis shoots. The enzyme has an absolute dependency on Mg2+. The corresponding gene was identified to be AT3G02870. Mutant plants show a 50% reduction of total ascorbate concentration. Recombinant VTC4 (At3g02870) was shown a multi-functional enzyme. In addition to L-galactose 1-phosphate, both D-myo-inositol 3-phosphate and D-myo-inositol 1-phosphate are also good substrates of the recombinant protein [PMID 19339506].
- acetylxylan + n H2O => a (1→4)-β-D-xylan + n acetate (EC 3.1.1.72; 3.1.1.72-RXN)
   enzyme: GDSL esterase/lipase At2g27360, encoded by AT2G27360
   enzyme: acetylxylan esterase, encoded by AT4G34215
   enzyme: GDSL esterase/lipase At1g28580, encoded by AT1G28580
   enzyme: GDSL esterase/lipase At1g28590, encoded by AT1G28590
   enzyme: GDSL esterase/lipase At1g31550, encoded by AT1G31550
   enzyme: GDSL esterase/lipase At1g28570, encoded by AT1G28570
   enzyme: GDSL esterase/lipase At1g28610, encoded by AT1G28610
   enzyme: GDSL esterase/lipase At1g28600, encoded by AT1G28600
- cyclic di-3',5'-adenylate + H2O => 5'-O-phosphonoadenylyl-(3'→5')-adenosine + H+ (EC 3.1.4.59; RXN-19814)
   enzyme: cyclic-di-AMP phosphodiesterase, encoded by AT1G53345
- trans-dienelactone + H2O => H+ + 2-maleylacetate (EC 3.1.1.45; RXN-9868)
   enzyme: carboxymethylenebutenolidase, encoded by AT1G35420, AT3G23570, AT2G32520, AT3G23600
- a methyl-esterified homogalacturonan + n H2O => a homogalacturonan + n methanol + n H+ (EC 3.1.1.11; RXN-2102)
   enzyme: pectinesterase, encoded by AT5G55590, AT1G69940
- H2O + a chlorophyll => a chlorophyllide + phytol (EC 3.1.1.14; CHLOROPHYLLASE-RXN)
   enzyme: pheophytinase, encoded by CRN1 (AT5G13800); evidence: PMID 19304936. Note: Pheophytinase (PPH) in Arabidopsis acts to dephytylate pheophytin (phein), a Mg-free chlorophyll pigment, based on in vitro assays and the metabolic phenotype of pph-1 mutants [PMID 19304936]. Ser-221 is likely an active site residue in this protein since complementation of the pph-1 mutant as well as the in vitro activity of this enzyme depend upon this amino acid. In addition, PPH does not appear to use chlorophyll as a substrate in vitro [PMID 19304936]. PPH localizes to the chloroplast, most likely as a soluble protein in the stroma. PHH transcript levels rise during senescence indicating that this enzyme likely plays a role in chlorophyll breakdown in senescing leaves. The lack of degradation of thylakoid membranes and the accumulation of chlorophyll degradation intermediates in these leaves with a "stay-green" phenotype in pph-1 further support this hypothesis [PMID 19304936]. Based on sequence similarity, orthologs of PPH may be distributed widely in algae and land plants, but they do not appear to be present in cyanobacteria [PMID 19304936].
   enzyme: chlorophyllase, encoded by CLH1 (AT1G19670); evidence: PMID 10611389, 11950974. Note: The Arabidopsis thaliana CLH1 gene was expressed in E. coli and shown to encode a protein with chlorophyllase activity. This enzyme catalyzes the hydrolysis of the ester bond of both chlorophyll a and b (with a preference for chlorophyll a), producing chlorophyllide a and b, respectively, and phytol [PMID 11950974]. The hydrolytic esterase activity of the enzyme appears to be very specific to chlorophylls. Although chlorophyllases have been shown in several species to be glycosylated in vivo, and their activity enhanced by divalent cations and some detergents, the Arabidopsis recombinant protein produced in E. coli was functional and required no lipids or detergents for activity [PMID 11950974]. Additionally, it was shown that the protein was equally efficient at pH 6.0 and 7.5; and stable at 4 ºC but less stable at 37 ºC. Its activity was greatly reduced in the presence of 0.2% to 1.0% (v/v) Triton X-100 or in acetone above 40% (v/v) [PMID 11950974]. Unlike its homologue CLH2, expression of CLH1 is upregulated by jasmonate [PMID 10611389].
   enzyme: chlorophyllase, encoded by CLH2 (AT5G43860); evidence: PMID 11950974, 10611389. Note: The Arabidopsis thaliana CLH2 gene was expressed in E. coli and shown to encode a protein with chlorophyllase activity. This enzyme catalyzes the hydrolysis of the ester bond of both chlorophyll a, producing chlorophyllide a and phytol [PMID 10611389]. Unlike its homologue CLH1, expression of CLH2 is not regulated by jasmonate [PMID 10611389].
- a 1-acyl-sn-glycerol + H2O => glycerol + a fatty acid + H+ (EC 3.1.1.23; 3.1.1.23-RXN)
   enzyme: acylglycerol lipase, encoded by AT4G29800, AT1G06250, AT4G18550, AT1G33990, AT2G39410, AT1G76980, AT4G37060, AT3G54950, AT5G43590, AT5G38360, AT1G21390, AT1G73480, AT2G18360, AT2G31100, AT4G36610, AT4G09900, AT1G08310, AT4G37050, AT3G63200, AT1G18360, AT2G39220, AT1G78210, AT2G26560, AT4G19420, AT3G44510, AT5G11650
- a triacyl-sn-glycerol + H2O => a diacyl-sn-glycerol + a fatty acid + H+ (EC 3.1.1.3; RXN-21399)
   enzyme: GDSL esterase/lipase EXL1, encoded by AT1G75880
   enzyme: GDSL esterase/lipase At5g03810, encoded by AT5G03810
   enzyme: GDSL esterase/lipase 7, encoded by AT5G15720
   enzyme: triacylglycerol lipase, encoded by AT5G65205, AT5G42930, AT5G14180, AT1G73920, AT3G07400, AT5G17720, AT1G58520, AT1G27480, AT3G43570, AT1G18460, AT5G18640, AT3G14075, AT1G56630, AT1G05790, AT3G52430, AT5G03820, AT3G57140, AT1G29670, AT1G10740, AT5G53050, AT1G45201, AT1G58525, AT2G18360, AT1G75920, AT1G73750, AT5G67050, AT2G44970, AT1G71691, AT1G33270, AT1G23330, AT4G10950, AT5G09430, AT1G75890, AT2G31550, AT3G14360, AT5G18630, AT4G16233, AT5G18430, AT1G58725, AT2G42450, AT2G04020, AT4G18970, AT5G10050, AT5G19630
   enzyme: Phospholipase A1-Ibeta2, chloroplastic, encoded by AT4G16820; located in chloroplast; evidence: PMID 19682287. Note: Purified recombinant protein was assayed for acylhydrolase activities. The enzyme hydrolyzed phosphatidylcholine, glycolipids (MGDG and DGDG) as well as triacylglycerol.
   enzyme: Phospholipase A1-Igamma1, chloroplastic, encoded by AT1G06800; located in chloroplast; evidence: PMID 19682287. Note: Purified recombinant protein was assayed for acylhydrolase activities. The enzyme hydrolyzed phosphatidylcholine, glycolipids (MGDG and DGDG) as well as triacylglycerol.
   enzyme: Anther-specific proline-rich protein APG, encoded by AT1G20130
   enzyme: GDSL esterase/lipase At5g63170, encoded by AT5G63170
   enzyme: GDSL esterase/lipase At1g58430, encoded by AT1G58430
   enzyme: GDSL esterase/lipase At5g41890, encoded by AT5G41890
   enzyme: GDSL esterase/lipase At1g33811, encoded by AT1G33811
   enzyme: GDSL esterase/lipase At5g45950, encoded by AT5G45950
   enzyme: GDSL esterase/lipase At5g22810, encoded by AT5G22810
   enzyme: GDSL esterase/lipase At2g30310, encoded by AT2G30310
   enzyme: GDSL esterase/lipase At5g33370, encoded by AT5G33370
   enzyme: GDSL esterase/lipase At2g24560, encoded by AT2G24560
   enzyme: hydrolase activity, acting on ester bonds, encoded by AT1G20120, AT1G59406, AT1G59030, AT1G20132, AT1G20135
   enzyme: GDSL esterase/lipase At5g45960, encoded by AT5G45960
   enzyme: GDSL esterase/lipase APG, encoded by AT3G16370
   enzyme: GDSL esterase/lipase At2g42990, encoded by AT2G42990
   enzyme: GDSL esterase/lipase At1g74460, encoded by AT1G74460
   enzyme: GDSL esterase/lipase At5g55050, encoded by AT5G55050
   enzyme: GDSL esterase/lipase At2g23540, encoded by AT2G23540
   enzyme: GDSL esterase/lipase EXL3, encoded by AT1G75900
   enzyme: Phospholipase A1-Ialpha2, chloroplastic, encoded by AT2G31690; located in chloroplast; evidence: PMID 17259290. Note: The cDNA encoding triacylglycerol lipase has been identified and characterized in Arabidopsis thaliana. The molecular function of hydrolyzing long chain triacylglyceride has been demonstrated by recombinant expression and characterization of the protein in E. coli. The triacylglycerol lipase is localized in plastoglobuli within the chloroplast stroma. It has been shown that transgenic Arabidopsis plants expressing a antisense construct of the gene are stunted and have severely disorganized thylakoids. It has been concluded that At2g31690 encodes for a triacylglycerol lipase that is involved in both leaf senescence and maintaining the structural integrity of the chloroplast [PMID 17259290].
   enzyme: GDSL esterase/lipase At2g30220, encoded by AT2G30220
   enzyme: GDSL esterase/lipase At1g71250, encoded by AT1G71250
   enzyme: Phospholipase A1-Igamma2, chloroplastic, encoded by AT2G30550; located in chloroplast; evidence: PMID 19682287. Note: Purified recombinant protein was assayed for acylhydrolase activities. The enzyme hydrolyzed phosphatidylcholine, glycolipids (MGDG and DGDG) as well as triacylglycerol.
   enzyme: GDSL esterase/lipase EXL4, encoded by AT1G75910
   enzyme: GDSL esterase/lipase At4g16230, encoded by AT4G16230
   enzyme: GDSL esterase/lipase At3g53100, encoded by AT3G53100
   enzyme: GDSL esterase/lipase At4g26790, encoded by AT4G26790
   enzyme: GDSL esterase/lipase LTL1, encoded by AT3G04290
   enzyme: GDSL esterase/lipase At4g28780, encoded by AT4G28780
   enzyme: Phospholipase A1-Igamma3, chloroplastic, encoded by AT1G51440; evidence: PMID 19682287. Note: Purified recombinant protein was assayed for acylhydrolase activities. The enzyme hydrolyzed phosphatidylcholine, glycolipids (MGDG and DGDG) as well as triacylglycerol.
   enzyme: GDSL esterase/lipase At5g42170, encoded by AT5G42170
   enzyme: GDSL esterase/lipase At2g03980, encoded by AT2G03980
   enzyme: GDSL esterase/lipase EXL6, encoded by AT1G75930
   enzyme: GDSL esterase/lipase At1g23500, encoded by AT1G23500
   enzyme: Galactolipase DONGLE, chloroplastic, encoded by AT1G05800; located in chloroplast; evidence: PMID 18267087. Note: DGL (AT1G05800) is a DAD1 (AT2G44810) homolog. Its phospholipase A1 activity was demonstrated in vitro. In the in vitro assay, DGL was also shown had galactolipase activities towards DGDG and MGDG. The activities with DGDG and MGDG were 3 fold higher and 20% lower, respectively, when compared with the substrate phosphatidylcholine. DGL and DAD1 are the only two phospholipase A1 enzymes involved in jasmonic acid biosynthesis.
   enzyme: GDSL esterase/lipase At5g08460, encoded by AT5G08460
   enzyme: GDSL esterase/lipase At2g04570, encoded by AT2G04570
   enzyme: GDSL esterase/lipase At2g31540, encoded by AT2G31540
   enzyme: GDSL esterase/lipase At1g73610, encoded by AT1G73610
   enzyme: GDSL esterase/lipase At1g29660, encoded by AT1G29660
   enzyme: GDSL esterase/lipase At5g37690, encoded by AT5G37690
   enzyme: GDSL esterase/lipase At2g40250, encoded by AT2G40250
   enzyme: GDSL esterase/lipase At1g06990, encoded by AT1G06990
   enzyme: GDSL esterase/lipase At5g45670, encoded by AT5G45670
   enzyme: GDSL esterase/lipase At3g43550, encoded by AT3G43550
   enzyme: Triacylglycerol lipase 1, encoded by AT2G15230
   enzyme: GDSL esterase/lipase At3g14820, encoded by AT3G14820
   enzyme: GDSL esterase/lipase At3g50400, encoded by AT3G50400
   enzyme: Triacylglycerol lipase SDP1, encoded by AT5G04040; evidence: PMID 16473965. Note: The Arabidopsis triacylglycerol lipase encoded by SDP1 is located in the oil body membrane. It hydrolyzes triacylglycerol, and to a much less extent, diacylglycerol. The enzyme is inactive towards monoacylglycerol. SDP1 hydrolysis triacylglycerols containing medium- and long-chain saturated fatty acids and long-chain polyunsaturated fatty acids. The SDP1 mutant plant exhibits a much slower rate of postgerminative growth than the wild type. Whilst in the wild type plant seedlings, the TAG content declines 98% over the first 5 days period of postgermination, the mutant plant only have 20% TAG converted due to the impaired activity of this triacylglycerol lipase. The SDP1 gene is highly expressed during seed maturation and imbibition.
- a nucleoside 3',5'-bisphosphate + H2O <=> a nucleoside 5'-monophosphate + phosphate (EC 3.1.3.97; RXN-16009)
   enzyme: 3',5'-nucleoside bisphosphate phosphatase, encoded by AT2G13840
- adenosylcobalamin 5'-phosphate + H2O => adenosylcobalamin + phosphate (EC 3.1.3.73; RXN-8770)
   enzyme: adenosylcobalamin/alpha-ribazole phosphatase, encoded by AT1G10000, AT1G24090, AT5G51080, AT3G01410
- an acyl-CoA + H2O => coenzyme A + a carboxylate + H+ (EC 3.1.2.20; ACYL-COA-HYDROLASE-RXN)
   enzyme: acyl-CoA hydrolase, encoded by AT2G29590, AT1G04290, AT2G30720, AT4G00520, AT5G48370
- 3-methylbutyl acetate + H2O => 3-methylbutanol + acetate + H+ (EC 3.1.1.112; RXN-19385)
   enzyme: isoamyl acetate esterase, encoded by AT3G11210, AT5G62930, AT2G38180, AT5G45920
- a sphingomyelin + H2O => a ceramide + phosphocholine + H+ (EC 3.1.4.12; SPHINGOMYELIN-PHOSPHODIESTERASE-RXN)
   enzyme: sphingomyelin phosphodiesterase, encoded by AT5G47400
- 17-O-acetylajmaline + H2O => ajmaline + acetate + H+ (EC 3.1.1.80; RXN-8222)
   enzyme: acetylajmaline esterase, encoded by AT2G36325, AT5G03590, AT5G03600, AT3G09930
   enzyme: GDSL esterase/lipase At5g03610, encoded by AT5G03610
- a ribonucleoside 5'-monophosphate + H2O => a ribonucleoside + phosphate (EC 3.1.3.5; 5-NUCLEOTID-RXN)
   enzyme: 5'-nucleotidase, encoded by AT4G14930, AT4G29260, AT2G23890, AT5G48960, AT1G72880, AT1G75210, AT2G38680
- a 1-phosphatidyl-1D-myo-inositol 3-phosphate + H2O => a 1-phosphatidyl-1D-myo-inositol + phosphate (EC 3.1.3.64; PHOSPHATIDYLINOSITOL-3-PHOSPHATASE-RXN)
   enzyme: phosphatidylinositol-3-phosphatase, encoded by AT1G22620, AT3G59770, AT5G04540, AT3G43220, AT3G14205, AT5G20840, AT1G17340
   enzyme: phosphatidylinositol-3-phosphatase, encoded by AT3G10550; evidence: PMID 19901554. Note: Purified recombinant protein was assayed for phosphatase activities. The Arabidopsis enzyme displayed 3'-phosphatase activity against both Phosphatidylinositol-3,5-bisphosphate (PtdIns3,5P2) and Phosphatidylinositol-3-phosphate (PtdIns3P). Its activity was higher with PtdIns3,5P2 than with PtdIns3P indicating that the bi-phosphate is a preferred substrate for AtMTM1 (At3g10550).
- a 2'-deoxyribonucleoside 5'-monophosphate + H2O => a 2'-deoxyribonucleoside + phosphate (EC 3.1.3.89; RXN0-3741)
   enzyme: 5'-deoxynucleotidase, encoded by AT2G23820, AT1G26160
- a carboxylic ester + H2O => an alcohol + a carboxylate + H+ (EC 3.1.1.1; CARBOXYLESTERASE-RXN)
   enzyme: GDSL esterase/lipase 3, encoded by AT1G53990
   enzyme: methyl salicylate methylesterase, encoded by AT2G23580; evidence: PMID 18643994. Note: This enzyme has methylesterase activity against methyl salicylate (MeSA) in vitro but its biological activity in vivo has not been determined [PMID 18643994, 18467465]. It also has some activity against MeIAA in vitro, but only about 30% of the activity it shows against MeSA [PMID 18643994].
   enzyme: carboxylesterase, encoded by AT3G27320, AT1G74280, AT3G63010, AT1G74290, AT2G39410, AT3G48080, AT2G23550, AT1G19190, AT1G53970, AT1G49640, AT2G23570, AT2G03550, AT3G52430, AT2G45610, AT3G48700, AT1G47480, AT5G53050, AT3G48690, AT3G03230, AT5G14930, AT3G05120, AT1G15060, AT4G22305, AT5G06570, AT3G29770, AT5G14310, AT3G48090, AT2G45600, AT1G18360, AT4G22300, AT1G11090, AT5G23530, AT5G65400, AT5G27320, AT4G37140, AT1G69240, AT1G68620, AT5G16080, AT1G49660, AT3G44510, AT5G62180, AT1G49650, AT5G19630
   enzyme: GDSL esterase/lipase 6, encoded by AT1G71120
   enzyme: GDSL esterase/lipase 1, encoded by AT5G40990
   enzyme: methylesterase, encoded by ME8 (AT2G23600); evidence: PMID 18467465, 18643994. Note: This enzyme has methylesterase activity against methyl indole-3-acetate (MeIAA), methyl salicylate (MeSA), and methyl jasmonate (MeJA) in vitro but its biological activity in vivo has not been determined [PMID 18467465]. It has a much higher affinity for MeSA than for MeJA and MeIAA in vitro [PMID 18643994].
   enzyme: Methylesterase 9, encoded by AT4G37150; evidence: PMID 18467465, 18643994. Note: This enzyme has methylesterase activity against methyl indole-3-acetate (MeIAA), methyl salicylate (MeSA), and methyl jasmonate (MeJA) in vitro but its biological activity in vivo has not been conclusively determined [PMID 18467465]. MES9 has higher activity with MeSA than MeIAA or MeJA in vitro. In addition, it can complement the systemic acquired resistance (SAR)-deficient phenotype of tobacco plants with reduced SABP2 expression. And, its transcript levels are up-regulated in response to pathogen attack. All of these suggest that MES9 likely plays a role in SA metabolism and SAR responses in vivo [PMID 18643994].
   enzyme: methyl indole-3-acetate methyltransferase, encoded by AT3G10870; evidence: PMID 18467465. Note: MES17, one of several carboxylesterases identified in Arabidopsis, can hydrolyze methyl indole-3-acetate (MeIAA) to release free IAA, an important phytohormone [PMID 18467465]. It shows substrate specificity in vitro, and, unlike several other methylesterase family members, it does not have the ability to act on methyl jamsonate, methyl salicylate, or methyl gibberellates [PMID 18467465]. A recombinant form of the enzyme purified from E.coli has a Kcat value of 0.18 s^-1 when measured using MeIAA at a pH of 7.5. The activity of this enzyme can be strongly inhibited (44%-75%) by 5 mM Fe2+, Fe3+, Cu2+, Zn 2+, whereas 5 mM Ca2+ and Mn 2+ only cause a mild reduction in enzyme activity. MES17 hydrolase activity is not affected by 5 mM Na+, Mg2+, K+, or NH4+ [PMID 18467465]. Several other methylesterases in Arabidopsis, namely MES1, MES2, MES3, MES7, MES9, MES16, and MES18 can cleave MeIAA in vitro but their in vivo role in MeIAA catabolism has not been confirmed [PMID 18467465].
   enzyme: Probable pheophorbidase, encoded by AT4G16690; evidence: PMID 18467465. Note: This enzyme has methylesterase activity against methyl indole-3-acetate (MeIAA) and methyl jasmonate (MeJA) in vitro but its biological activity in vivo has not been determined [PMID 18467465].
   enzyme: GDSL esterase/lipase 5, encoded by AT1G53920
   enzyme: Methylesterase 10, encoded by AT3G50440; evidence: PMID 18467465. Note: This enzyme has activity against MeJA in vitro but its in vivo function has not been determined [PMID 18467465].
   enzyme: Methylesterase 7, encoded by AT2G23560; evidence: PMID 18467465. Note: This enzyme has methylesterase activity against methyl indole-3-acetate (MeIAA) and methyl salicylate (MeSA) in vitro but its biological activity in vivo has not been determined [PMID 18467465]. Transcript levels for this gene are up-regulated following pathogen attack [PMID 18467465].
   enzyme: Methylesterase 1, encoded by AT2G23620; evidence: PMID 18467465, 18643994. Note: This enzyme has methylesterase activity against methyl indole-3-acetate (MeIAA), methyl salicylate (MeSA), and methyl jasmonate (MeJA) in vitro [PMID 18467465]. MES1 has a much higher activity with MeSA than MeIAA or MeJA in vitro. In addition, it can complement the systemic acquired resistance (SAR)-deficient phenotype of tobacco plants with reduced SABP2 expression. And, its transcript levels are up-regulated in response to pathogen attack. All of these suggest that MES1 likely plays a role in SA metabolism and SAR responses in vivo [PMID 18643994].
   enzyme: Methylesterase 3, encoded by AT2G23610; evidence: PMID 18467465. Note: This enzyme has methylesterase activity against methyl indole-3-acetate (MeIAA) and methyl jasmonate (MeJA) in vitro but its biological activity in vivo has not been determined [PMID 18467465].
   enzyme: carboxylic ester hydrolase, encoded by GLIP2 (AT1G53940)
   enzyme: GDSL esterase/lipase 4, encoded by AT3G14225
- adenosine 3',5'-bisphosphate + H2O => phosphate + AMP (EC 3.1.3.7; 325-BISPHOSPHATE-NUCLEOTIDASE-RXN)
   enzyme: 3'(2'),5'-bisphosphate nucleotidase, encoded by AT1G53345, AT5G64000, AT5G63980, AT2G13840, AT5G63990, AT4G05090, AT5G09290, AT5G54390, AT3G14890
- a 2-lysophosphatidylserine + H2O => glycerophosphoserine + a fatty acid + H+ (EC 3.1.1.111; RXN-20544)
   enzyme: phosphatidylserine sn-1 acylhydrolase, encoded by AT1G31480
- glycerol 1-phosphate + H2O => phosphate + glycerol (EC 3.1.3.21; GLYCEROL-1-PHOSPHATASE-RXN)
   enzyme: glycerol-1-phosphatase, encoded by AT5G57440, AT4G25840
- 5-phospho-α-D-ribose 1,2-cyclic phosphate + H2O => H+ + α-D-ribose 1,5-bisphosphate (EC 3.1.4.55; RXN0-6710)
   enzyme: phosphoribosyl 1,2-cyclic phosphate phosphodiesterase, encoded by AT4G03610, AT3G13800
- cis-dienelactone + H2O => 2-maleylacetate + H+ (EC 3.1.1.45; CARBOXYMETHYLENEBUTENOLIDASE-RXN)
   enzyme: carboxymethylenebutenolidase, encoded by AT1G35420, AT3G23570, AT2G32520, AT3G23600
- FMN + H2O => riboflavin + phosphate (EC 3.1.3.102; RXN0-5187)
   enzyme: FMN hydrolase, encoded by AT1G79790
- a 6-phosphogluco-amylopectin + n H2O => a 6-phosphogluco-amylopectin + n phosphate (EC 3.1.3; RXN-12217)
   enzyme: enzyme, encoded by AT3G52526, AT3G01510
   enzyme: glucan phosphatase, encoded by SEX4 (AT3G52180); evidence: PMID 20679247, 18419779, 20018599, 19141707. Note: SEX4 is a Laforin-like dual-specific phosphatase that acts on phosphorylated maltodextrin strands as well as phosphorylated starch granules in vitro[PMID 20018599, 19141707]. Studies have shown that in chloroplasts, the sequential action of the glucan, water dikinase (GWD) and phosphoglucan, water dikinase (PWD) enzymes lead to the phosphorylation of amylopectin on the C6 and C3 residues of glucose [PMID 18419779]. SEX4 can remove phosphate groups from both of these residues [PMID 20018599]. sex4 mutants have elevated starch levels and accumulate significant amounts of soluble phosphorylated intermediates of starch breakdown [PMID 19141707].
- H2O + O-sinapoylcholine => H+ + choline + sinapate (EC 3.1.1.49; SINAPINE-ESTERASE-RXN)
   enzyme: GDSL esterase/lipase At1g28660, encoded by AT1G28660
   enzyme: GDSL esterase/lipase At1g28670, encoded by AT1G28670
   enzyme: GDSL esterase/lipase At1g28650, encoded by AT1G28650
   enzyme: GDSL esterase/lipase At3g48460, encoded by AT3G48460
   enzyme: GDSL esterase/lipase At1g28640, encoded by AT1G28640
   enzyme: GDSL esterase/lipase At5g45910, encoded by AT5G45910
- α-ribazole 5'-phosphate + H2O => α-ribazole + phosphate (EC 3.1.3.73; RXN-16788)
   enzyme: adenosylcobalamin/alpha-ribazole phosphatase, encoded by AT1G10000, AT1G24090, AT5G51080, AT3G01410
- a 3,4,5-tribromo-1H-pyrrole-2-carbonyl-[Bmp1 prolyl-carrier protein] + H2O => a holo-[Bmp1 prolyl-carrier protein] + tribromopyrrole-2-carboxylate + H+ (EC 3.1.2; RXN-19073)
   enzyme: enzyme, encoded by AT1G80280
- a 1-acyl-sn-glycerol 3-phosphate + H2O => a 1-acyl-sn-glycerol + phosphate (EC 3.1.3.106; RXNQT-4375)
   enzyme: lysophosphatidate phosphatase, encoded by AT3G03520; evidence: PMID 20045079. Note: The Arabidopsis gene was expressed in E. coli. In an in vitro assay, the purified recombinant protein displayed lysophosphatidate-specific phosphatase activity. None of the other tested lipids were hydrolyzed, including sphingosine 1-phosphate, diacylglycerol pyrophosphate, glycerol-3-phosphate, lysophosphatidylcholine, lysophosphatidylethanolamine and phosphatidate. The recombinant protein did not have phopholipase C activity either which disproved its predicted function.
- 1-phosphatidyl-1D-myo-inositol 3,4,5-trisphosphate + H2O => a 1-phosphatidyl-1D-myo-inositol 4,5-bisphosphate + phosphate (EC 3.1.3.67; 3.1.3.67-RXN)
   enzyme: phosphatidylinositol-3,4,5-trisphosphate 3-phosphatase, encoded by AT3G19420, AT5G39400, AT3G50110
